Text mining of the figure suggests these Homo sapiens genes: TSC2, TSC1, EIF4EBP1, AKT3, RPS6KB2, AKT1, MTOR, RPTOR, RPS6KB1, AKT2

Caption: A hypothetic functional model of UASR1. UASR1 promotes cell proliferation and migration through phosphorylation activation of the AKT/mTOR pathway. Expression of UASR1 enhances phosphorylation of AKT. Phosphorylated active AKT in turn phosphorylates and activates mTOR. Activated AKT also phosphorylates and inhibits TSC1/TSC2 complex, further activating mTORC1. Activated mTORC1 then phosphorylates and activates p70S6k and 4E-BP1 to stimulate protein synthesis and cell proliferation.
Paper: Long non-coding RNA UASR1 promotes proliferation and migration of breast cancer cells through the AKT/mTOR pathway. Zhe Cao, et al. J Cancer. 2019;10(9):2025-2034. PMC6548165, F6
Pathway figure: Hypothetic functional model of UASR1
